Organism: Homo sapiens
Assembly: Heterotrimer

Components:
IL4R (Interleukin-4 receptor subunit alpha, UniProt P24394), 1 copy
IL13 (Interleukin-13, UniProt P35225), 1 copy
IL13RA1 (Interleukin-13 receptor subunit alpha-1, UniProt P78552), 1 copy

Disease: Parkinson disease [PD, MONDO:0005180]: A progressive degenerative disorder of the central nervous system characterized by loss of dopamine producing neurons in the substantia nigra and the presence of Lewy bodies in the substantia nigra and locus coeruleus. Signs and symptoms include tremor which is most pronounced during rest, muscle rigidity, slowing of the voluntary movements, a tendency to fall back, and a mask-like facial expression. IL-13RA1 is thought to play a role in the pathogenesis of PD. Two rare polymorphisms in IL13 and ILRA1 associated with Parkinsons disease are described in PMID: 32276028.; Asthma [MONDO:0004979]: A bronchial disease that is characterized by chronic inflammation and narrowing of the airways, which is caused by a combination of environmental and genetic factors resulting in recurring periods of wheezing (a whistling sound while breathing), chest tightness, shortness of breath, mucus production and coughing. The symptoms appear due to a variety of triggers such as allergens, irritants, respiratory infections, weather changes, exercise, stress, reflux disease, medications, foods and emotional anxiety. Polymorphisms found in asthmatic patients and that associated with an increased risk of asthma are described in PMID: 31866859.
PDB structures: 5E4E
hu.MAP: huMAP3_00132.1
Evidence: physical interaction evidence used in manual assertion (ECO:0000353); wwpdb:3BPO
References: PMID 26554818, PMID 18243101, PMID 37629063, PMID 37483614, PMID 29034234

Complex: Interleukin-13 receptor-ligand alpha 1 complex
Complex Portal accession: CPX-844
Also called: NC30-IL13RA-IL4RA complex; IL13-IL13RA1-IL4R complex

Transmembrane type 2 receptor complex. Ligand binding first to IL13RA1 followed by IL4R results in the assembly of the complete complex, inducing the transphosphorylation of TYK2 (P29597) and/or members of the JAK family of tyrosine-protein kinases as well as phosphorylation of the cytoplasmic tails of the receptors. STAT6 (P42226) monomers bind to the phosphorylated site of the receptor and are phosphorylated by JAK1/TYK2. Phosphorylated STAT6 dissociates from the receptors, dimerizes and translocates into the nucleus where it induces the transcription of target genes. IL13 also binds IL13RA2 (CPX-847) with high affinity to inhibit response to IL13 through the IL13RA1-IL4R heterodimer. A pleiotropic cytokine produced by many hematopoietic and non-hematopoietic cell types, IL13, is associated with Type 2 diseases and has been shown to be important in the pathogenesis of asthma, allergy and other eosinophilic disorders.

Properties: IL13 is a proto-typical four-helical bundle short-chain cytokine. The four helices of the cytokine are arranged in an up-down-up-down topology with a beta-sheet formed between residues in the AB-loop and CD-loop. IL13 has negligible affinity for IL4R alone and must first bind to IL13RA1 via a hydrophobic cleft between helices A and D. Two key charged residues in IL13 (Glu-45 and Arg-98) are involved in the interaction with IL13RA1, and binding to IL13RA1 greatly enhances the subsequent interaction with IL4R.

Gene Ontology: transmembrane receptor protein tyrosine kinase activity (GO:0004714); interleukin-13 receptor activity (GO:0016515); JAK-STAT cascade (GO:0007259); interleukin-13-mediated signaling pathway (GO:0035772); protein tyrosine kinase activity (GO:0004713); positive regulation of tyrosine phosphorylation of STAT protein (GO:0042531); interleukin-13 receptor complex (GO:0005898); plasma membrane (GO:0005886)